MNXR202990: reaction in the MetaNetX namespace

Reaction: 3,4-dimethoxy-(E)-cinnamate (MNXM117320) + NH4(+) (MNXM729302) = 3,4-dimethoxy-L-phenylalanine (MNXM1410639)
Mass and charge balanced.
Compounds:
- 3,4-dimethoxy-(E)-cinnamate (MNXM117320; chebi:229728), C11H11O4, charge -1, SMILES COC1=C(OC)C=C(/C=C/C(=O)[O-])C=C1
- NH4(+) (MNXM729302; chebi:28938), H4N, charge 1, SMILES [H][N+]([H])([H])[H]
- 3,4-dimethoxy-L-phenylalanine (MNXM1410639; chebi:229727), C11H15NO4, charge 0, SMILES COC1=CC=C(C[C@H]([NH3+])C(=O)[O-])C=C1OC

The same reaction in each source database:
- Rhea 79235: 3,4-dimethoxy-L-phenylalanine = 3,4-dimethoxy-(E)-cinnamate + NH4(+)
